MNXR134203: reaction in the MetaNetX namespace

Reaction: NH4(+) (MNXM729302) + O2 (MNXM735438) = hydroxylamine (MNXM730229) + H2O (WATER)
Not balanced or not checked.
Compounds:
- NH4(+) (MNXM729302; chebi:28938), H4N, charge 1, SMILES [H][N+]([H])([H])[H]
- O2 (MNXM735438; chebi:15379), O2, charge 0, SMILES O=O
- hydroxylamine (MNXM730229; chebi:15429), H3NO, charge 0, SMILES [H]ON([H])[H]
- H2O (WATER; mnx:WATER), H2O, charge 0, SMILES [H]O[H]
EC numbers: 1.13.12.-

The same reaction in each source database:
- ModelSEED rxn00112: O2 + NH3 + H+ = H2O + Hydroxylamine
